SCAI: pathway-derived functional interactions
Reactome functional interaction network. Organism: Homo sapiens.

- SCAI is acted on by [activation, same complex, shared input] MRTFA, SRF.
- SCAI is acted on by [expression control] CTCF.